# CerN (cerN, PA0845)

Organism: Pseudomonas aeruginosa PAO1
Location: Unknown
General function: sphingosine catabolic process, sphingosine catabolic process
Specific function: ceramidase activity